Caption: mTORC1 regulation. Activation of the PI3K (phosphatidylinositol 3-kinase)–Akt–TSC–mTORC1 pathway is critical for the phosphorylation of 4E-BP1 and S6K and the maintenance of translation. Numerous types of stresses inhibit this pathway, halting translation. HCMV has multiple mechanisms to circumvent the effects of stress signaling to maintain translation under stress conditions (see the text for details). The mechanisms for amino acid control of mTORC1 are also shown.
Paper: Dynein mediates the localization and activation of mTOR in normal and human cytomegalovirus-infected cells. Amy J. Clippinger, et al. Genes Dev. 2012 Sep 15;26(18):2015-2026. PMC3444728, F1
Pathway figure: mTORC1 regulation
